EC 3.5.1.97: acyl-homoserine-lactone acylase (BRENDA) (part 2 of 2)
Reaction: an N-acyl-L-homoserine lactone + H2O = L-homoserine lactone + a carboxylate

Pan, Y.; Wang, Y.; Yan, X.; Liu, C.; Wu, B.; He, X.; Liang, Y. Quorum quenching enzyme APTM01, an acylhomoserine-lactone acylase from marine bacterium of Pseudoalteromonas tetraodonis strain MQS005 (2019), Curr. Microbiol., 76, 1387-1397 .
Organisms: Pseudoalteromonas tetraodonis, Pseudoalteromonas tetraodonis MQS005
Protein: A0A290TM55 [Pseudoalteromonas tetraodonis, Pseudoalteromonas tetraodonis MQS005]
Natural substrates and products: N-3-oxo-dodecanoyl-L-homoserine lactone + H2O -> L-homoserine lactone + 3-oxododecanoate [Pseudoalteromonas tetraodonis, Pseudoalteromonas tetraodonis MQS005]; N-decanoyl-L-homoserine lactone + H2O -> L-homoserine lactone + decanoate [Pseudoalteromonas tetraodonis, Pseudoalteromonas tetraodonis MQS005]; N-dodecanoyl-L-homoserine lactone + H2O -> L-homoserine lactone + dodecanoate [Pseudoalteromonas tetraodonis, Pseudoalteromonas tetraodonis MQS005]
Substrates and products: no activity with N-3-oxo-octanoyl-L-homoserine lactone, and N-3-oxo-decanoyl-L-homoserine lactone, N-hexanoyl-L-homoserine lactone is a poor substrate [Pseudoalteromonas tetraodonis, Pseudoalteromonas tetraodonis MQS005]
Function: evolution (the acylase gene APTM01 from the strain MQS005 belongs to PvdQ type on sub-branch in phylogenetic tree) [Pseudoalteromonas tetraodonis]; physiological function (the marine bacteria of Pseudoalteromonas has wide activity of degrading AHLs as a type of signal molecule associated with quorum sensing) [Pseudoalteromonas tetraodonis]
Cloning: gene pvdQ, DNA and amino acid sequence determination and analysis, sequence comparisons, phylogenetic tree, genetic structure analysis, recombinant expression in Escherichia coli strain BL21 [Pseudoalteromonas tetraodonis]
Names used: acylhomoserine-lactone acylase [Pseudoalteromonas tetraodonis]; AHL acylase [Pseudoalteromonas tetraodonis]; APTM01 [Pseudoalteromonas tetraodonis]; PvdQ [Pseudoalteromonas tetraodonis]; quorum quenching enzyme [Pseudoalteromonas tetraodonis]

Liu, N.; Yu, M.; Zhao, Y.; Cheng, J.; An, K.; Zhang, X.H. PfmA, a novel quorum-quenching N-acylhomoserine lactone acylase from Pseudoalteromonas flavipulchra (2017), Microbiology, 163, 1389-1398 .
Organisms: Pseudoalteromonas flavipulchra, Pseudoalteromonas flavipulchra JG1
Protein: A0A223AMX9 [Pseudoalteromonas flavipulchra, Pseudoalteromonas flavipulchra JG1]
Natural substrates and products: the marine bacterium Pseudoalteromonas flavipulchra strain JG1 can degrade N-acylhomoserine lactones (AHLs). PfmA can degrade ampicillin but not penicillin G. The concentration of AHLs in Vibrio anguillarum strain VIB72 and Pseudomonas aeruginosa strain PAO1 is reduced when 0.01 mg/ml PfmA is present [Pseudoalteromonas flavipulchra, Pseudoalteromonas flavipulchra JG1]; N-3-oxo-decanoyl-L-homoserine lactone + H2O -> L-homoserine lactone + 3-oxodecanoate [Pseudoalteromonas flavipulchra]; N-3-oxo-dodecanoyl-L-homoserine lactone + H2O -> L-homoserine lactone + 3-oxododecanoate [Pseudoalteromonas flavipulchra]; N-3-oxo-tetradecanoyl-L-homoserine lactone + H2O -> L-homoserine lactone + 3-oxotetradecanoate [Pseudoalteromonas flavipulchra]; N-decanoyl-L-homoserine lactone + H2O -> L-homoserine lactone + decanoate [Pseudoalteromonas flavipulchra, Pseudoalteromonas flavipulchra JG1]; N-dodecanoyl-L-homoserine lactone + H2O -> L-homoserine lactone + dodecanoate [Pseudoalteromonas flavipulchra, Pseudoalteromonas flavipulchra JG1]; N-tetradecanoyl-L-homoserine lactone + H2O -> L-homoserine lactone + tetradecanoate [Pseudoalteromonas flavipulchra, Pseudoalteromonas flavipulchra JG1]
Substrates and products: enzyme AHL acylase PfmA can degrade N-acylhomoserine lactones (AHLs) with acyl chains longer than 10 carbons. PfmA can degrade ampicillin but not penicillin G. No activity with N-hexanoyl-L-homoserine lactone, N-3-oxo-hexanoyl-L-homoserine lactone, N-octanoyl-L-homoserine lactone, and N-3-oxo-octanoyl-L-homoserine lactone [Pseudoalteromonas flavipulchra, Pseudoalteromonas flavipulchra JG1]
Metals and ions: Co2+ (increases the enzyme activity by 8.5% at 1 mM) [Pseudoalteromonas flavipulchra]; Na+, K+, Ca2+, Fe3+, and Cu2+ show no or poor effects on AHL acylase activity at 1 mM [Pseudoalteromonas flavipulchra]
Inhibitors (-): Mn2+ (about 10% inhibition at 1 mM) [Pseudoalteromonas flavipulchra]; Ni2+ (about 10% inhibition at 1 mM) [Pseudoalteromonas flavipulchra]; SDS (complete inhibition at 1 mM) [Pseudoalteromonas flavipulchra]; Urea (20% inhibition at 1 mM) [Pseudoalteromonas flavipulchra]; Zn2+ (about 10% inhibition at 1 mM) [Pseudoalteromonas flavipulchra]
Function: evolution (enzyme PfmA belongs to the N-terminal nucleophile (Ntn) hydrolase superfamily and shows homology to a member of penicillin amidases, but PfmA can degrade ampicillin but not penicillin G) [Pseudoalteromonas flavipulchra]; residue Ser256 in PfmA is the active site residue and residues Arg528, Asn324, His278 and Leu279 also play important roles in the catalytic process. Ser356 is also the first amino acid of the beta-subunit [Pseudoalteromonas flavipulchra]; physiological function (enzyme PfmA reduces N-acylhomoserine lactone (AHL) accumulation and the production of virulence factors in Vibrio anguillarum strain VIB72 and Pseudomonas aeruginosa strain PAO1, and attenuates the virulence of Pseudomonas aeruginosa to increase Artemia survival, which suggests that PfmA can be considered as a therapeutic agent to control AHL-mediated pathogenicity. N-acylhomoserine lactone acylase is a quorum-quenching enzyme. Quorum sensing (QS) is a cell-to-cell communication mechanism dependent on cell density, which allows bacterial populations to regulate the expression of genes responsible for a wide range of biological behaviours, such as the production of pigments, biofilm formation, antibiotic production, motility, adhesion, bioluminescence and secretion of virulence factors) [Pseudoalteromonas flavipulchra]
Localisation: intracellular (PfmA lacks an N-terminal signal peptide and no activity is found in the cell medium) [Pseudoalteromonas flavipulchra]
Post-translational modification: proteolytic modification (post-translational modification is performed prior to PfmA becoming an active enzyme) [Pseudoalteromonas flavipulchra]
Variants: H278S (site-directed mutagenesis, the mutant shows 80% reduced activity compared to wild-type) [Pseudoalteromonas flavipulchra]; L279S (site-directed mutagenesis, the mutant shows 74% reduced activity compared to wild-type) [Pseudoalteromonas flavipulchra]
Subunits: heterodimer (1 * 26000, alpha-subunit, + 1 * 68000, beta-subunit, His6-tagged recombinant enzyme, SDS-PAGE) [Pseudoalteromonas flavipulchra]; second-structure analysis of PfmA shows that the protein includes an alpha subunit, a spacer sequence, and a beta subunit. The alpha subunit of PfmA is predicted to have seven alpha helices, two beta folds and three random coils, while the beta subunit is predicted to have 12 alpha helices, 19 beta folds and eight random coils [Pseudoalteromonas flavipulchra]
Molecular weight: 91000 Da (about, sequence calculation) [Pseudoalteromonas flavipulchra]
pH optimum: 7 [Pseudoalteromonas flavipulchra]
pH range: 4-11 (over 50% of maximal activity at pH 5.0-11.0, 40% at pH 4.0, profile overview) [Pseudoalteromonas flavipulchra]
Temperature optimum: 30 °C [Pseudoalteromonas flavipulchra]
Temperature range: 20-80 °C (over 40% of maximal activity at 20-80°C, profile overview) [Pseudoalteromonas flavipulchra]
Thermal stability: 20-30 °C (purified recombinant enzyme, completely stable at) [Pseudoalteromonas flavipulchra]; 40 °C (purified recombinant enzyme, 40% activity remaining) [Pseudoalteromonas flavipulchra]; 50 °C (purified recombinant enzyme, 30% activity remaining) [Pseudoalteromonas flavipulchra]; 60 °C (purified recombinant enzyme, 10% activity remaining) [Pseudoalteromonas flavipulchra]; 70 °C (purified recombinant enzyme, 5% activity remaining) [Pseudoalteromonas flavipulchra]; 80 °C (purified recombinant enzyme, no activity remaining) [Pseudoalteromonas flavipulchra]
Cloning: gene pfmA, sequence comparisons, cloning of PfmA and recombinant expression of C-terminally His6-tagged wild-type and mutant enzymes in Escherichia coli strain BL21(DE3) [Pseudoalteromonas flavipulchra]
Purification: recombinant His6-tagged wild-type and mutant enzymes from Escherichia coli strain BL21(DE3) by nickel affinity chromatography [Pseudoalteromonas flavipulchra]
Names used: FaGL1422 [Pseudoalteromonas flavipulchra]; N-acylhomoserine lactone acylase [Pseudoalteromonas flavipulchra]; pfmA [Pseudoalteromonas flavipulchra]; quorum-quenching N-acylhomoserine lactone acylase [Pseudoalteromonas flavipulchra]

Maisuria, V.B.; Nerurkar, A.S. Interference of quorum sensing by Delftia sp. VM4 depends on the activity of a novel N-acylhomoserine lactone-acylase (2015), PLoS ONE, 10, e0138034 .
Organisms: Delftia sp. VM4
Protein: isolated from turf soil
Natural substrates and products: N-3-oxo-hexanoyl-L-homoserine lactone + H2O -> L-homoserine lactone + 3-oxohexanoate; N-3-oxo-octanoyl-L-homoserine lactone + H2O -> L-homoserine lactone + 3-oxo-octanoate; N-decanoyl-L-homoserine lactone + H2O -> L-homoserine lactone + decanoate; N-hexanoyl-L-homoserine lactone + H2O -> L-homoserine lactone + hexanoate
Substrates and products: screening for the AHL-degrading properties in AHL-bioassay with biosensor strain Chromobacterium violaceum CV026
Metals and ions: no effect on enzyme activity by 2 mM of Na+, K+, Mg2+, and Ca2+
Inhibitors (-): Ba2+ (26% inhibition at 1 mM); Cd2+ (complete inhibition at 1 mM); Cu2+ (complete inhibition at 1 mM); Mn2+ (37% inhibition at 1 mM); Ni2+ (48% inhibition at 1 mM); Pb2+ (complete inhibition at 1 mM); Zn2+ (73% inhibition at 1 mM)
KM: Michaelis-Menten kinetics and thermodynamics; 0.5 mM for N-3-oxo-octanoyl-L-homoserine lactone (pH 6.5, 30°C); 0.67 mM for N-3-oxo-hexanoyl-L-homoserine lactone (pH 6.5, 30°C); 1.25 mM for N-hexanoyl-L-homoserine lactone (pH 6.5, 30°C)
kcat: 22.8 s-1 for N-3-oxo-octanoyl-L-homoserine lactone (pH 6.5, 30°C); 24.3 s-1 for N-3-oxo-hexanoyl-L-homoserine lactone (pH 6.5, 30°C); 33.2 s-1 for N-hexanoyl-L-homoserine lactone (pH 6.5, 30°C)
kcat/KM: 26.56 mM-1 s-1 for N-hexanoyl-L-homoserine lactone (pH 6.5, 30°C); 32.27 mM-1 s-1 for N-3-oxo-hexanoyl-L-homoserine lactone (pH 6.5, 30°C); 45.6 mM-1 s-1 for N-3-oxo-octanoyl-L-homoserine lactone (pH 6.5, 30°C)
Function: evolution (the enzyme shows an AHL acylase type mode of action. It possesses similarity with an alpha/beta-hydrolase fold protein, which makes it unique among the known AHL acylases with domains of the N-terminal nucleophile (Ntn)-hydrolase superfamily. Phylogenetic analysis of isolate VM4 within the genus Delftia); metabolism (virulence gene expression in many Gram-negative pathogens generally is under quorum sensing control. In particular, quorum-sensing plays an important role in the regulation of virulence genes (mainly plant cell wall degrading enzymes, PCWDEs, production) in phytopathogenic soft rot causing Pectobacterium species. Also the N-acylhomoserine lactone (AHL) based quorum sensing in soft rot Pectobacterium species tightly regulates the activities implicated in microbial competition and host-pathogen interaction. These activities require various microbial functions such as biofilm formation, expression of virulence factors, antibiotic production etc.); Delftia sp. VM4 enzyme structure model of alpha/beta-hydrolase fold protein, overview; physiological function (Delftia sp. VM4 can degrade exogenous N-acyl homoserine lactone (AHL), hence it effectively attenuates the virulence of bacterial soft rot pathogen Pectobacterium carotovorum subsp. carotovorum strain BR1 (Pcc BR1) as a consequence of quorum sensing inhibition. Interference of quorum sensing by Delftia sp. VM4 depends on the activity of the N-acylhomoserine lactone-acylase. Delftia sp. VM4 interferes with quorum-sensing signaling of Pcc BR1 when they live commensally in vitro, and such signal interruption causes drastic attenuation of Pcc BR1 virulence determinants. Delftia sp. VM4 cells do not produce an antibiotic-like material to hinder the growth of Pcc BR1)
Source tissue: the culture medium pH of Delftia sp. strain VM4 increases from pH 7.2 to pH 7.8 within 6 h
Subunits: peptide mass fingerprinting analysis of the active protein band (from native PAGE) possessing AHL degrading activity, peptide sequence comparisons, overview
Molecular weight: 82000 Da (gel filtration, and mass spectrometry MALDI-TOF)
pH optimum: 6.2
Temperature optimum: 20-40 °C
Cloning: phylogenetic analysis of isolate VM4 within the genus Delftia
Purification: native enzyme 155.8fold from strain VM4 by ammonium sulfate fractionation, dialysis, anion exchange chromatography, ultrafiltration, and gel filtration
Names used: AHL acylase; N-acylhomoserine lactone-acylase

Li, Y.; Zhao, J.; Quan, C.; Jin, L.; Xu, Y.; Chen, M. Production, characterization, and powder preparation of quorum quenching acylase AiiO for pathogen control (2019), Prep. Biochem. Biotechnol., 49, 151-157.
Organisms: Ochrobactrum quorumnocens
Protein: F3W84_07555 (D8X182)
Substrates and products: N-hexanoyl-DL-homoserine lactone + H2O -> homoserine lactone + hexanoate
Specific activity: 19.2 µmol/min/mg (pH 7, 30°C)
Storage: 4°C, sucrose as the protective agent of the acylase powder, 89.6 and 71.9% of initial specific activity after storage for 3 and 6 months, respectively
Cloning: expression of His-tagged protein in Escherichia coli
Application: medicine (use of acylase powder can decrease the expression levels of virulence-related factors of Pseudomonas aeruginosa); synthesis (production by expression in Escherichia coli, using auto-induction and temperature regulation. For the soluble AiiO protein in the cells, maximum production of 214.3 mg/l is obtained in the fermenter)
Names used: AiiO